chlornaltrexamine
organism not stated, Comparative Toxicogenomics Database, MeSH C017120

Interactions in context:
- chlornaltrexamine binds to and results in decreased activity of OPRM1 protein (PMID 11413242)
